Organism: Pseudomonas aeruginosa PAO1
Location: Cytoplasm, cytoskeleton. Secreted. Cell surface.
General function: Involved in magnesium ion binding
Specific function: Catalyzes the reversible conversion of 2- phosphoglycerate into phosphoenolpyruvate. It is essential for the degradation of carbohydrates via glycolysis. It is also a component of the RNA degradosome, a multi-enzyme complex involved in RNA processing and messenger RNA degradation. Its interaction with RNase E is important for the turnover of mRNA, in particular on transcripts encoding enzymes of energy-generating metabolic routes. Its presence in the degradosome is required for the response to excess phosphosugar. May play a regulatory role in the degradation of specific RNAs, such as ptsG mRNA, therefore linking cellular metabolic status with post-translational gene regulation

Metabolites:
2-Phospho-D-glyceric acid; 2-Phosphoglyceric acid; Phosphoenolpyruvic acid; Water

Gene Ontology:
Component: macromolecular complex; phosphopyruvate hydratase complex; protein complex
Function: binding; carbon-oxygen lyase activity; catalytic activity; cation binding; hydro-lyase activity; ion binding; lyase activity; magnesium ion binding; metal ion binding; phosphopyruvate hydratase activity
Process: alcohol metabolic process; glucose catabolic process; glucose metabolic process; glycolysis; hexose metabolic process; metabolic process; monosaccharide metabolic process; small molecule metabolic process

Protein: Enolase (eno, PA3635); also called 2-phospho-D-glycerate hydro-lyase, 2-phosphoglycerate dehydratase